si:dkey-165a24.9 (ZFIN:ZDB-GENE-141209-1)
Organism: Danio rerio
Type: Gene Ontology causal activity model

Annotated activities:
- si:dkey-165a24.9 acts causally upstream of or within cilium organization [mutant phenotype: PMID 25139857]
- si:dkey-165a24.9 acts causally upstream of or within cilium assembly [mutant phenotype: PMID 25139857]
Other statements:
- si:dkey-165a24.9 (located in cytoplasm) [direct assay: PMID 25139857]